Curated chemical-gene interactions, Comparative Toxicogenomics Database
Organism: organism not stated

Interactions in context:
- the compound binds to and results in increased activity of [GRIA1 protein binds to GRIA2 protein] (PMID 21923187)

Compound: 4-bromohomoibotenic acid (MeSH C023366)
